The Bisindole-based Anion Antiporter (BbAA) Family (TC 2.B.123)

Transporter Classification Database family. Class 2: Electrochemical Potential-driven Transporters; subclass 2.B: Nonribosomally synthesized porters.

The Bisindole-based Anion Antiporter (BbAA) Family Salunke et al. 2024 developed a novel bisindole-based transporter capable of efficient transmembrane anion antiport. This system induced cytotoxicity in MCF-7 breast cancer cells via (1) chloride ion homeostasis disruption, (2) the associated ROS generation, (3) mitochondrial membrane depolarization, and (4) lysosomal deacidification.